CHI3L1-induced tumor angiogenesis, growth, migration, invasion, and inflammation
Chitinase-3-like-1: a multifaceted player in neuroinflammation and degenerative pathologies with therapeutic implications. Pharaoh Fellow Mwale, et al. Mol Neurodegener. 2025;20(NA). PMC11742494, F2

CHI3L1-induced tumor angiogenesis, growth, migration, invasion, and inflammation. CHI3L1, secreted by tumors, stimulates angiogenesis by activating endothelial cells through the coupling of the membrane receptor syndecan-1 with integrin and upregulating the expression of VEGF via the ERK1/2 and AKT pathways. CHI3L1 promotes tumor growth and migration by interacting with TGF-β1 and its receptor TGFR, thereby activating the SMAD2/SMAD3 signaling pathway. Additionally, CHI3L1 interacts with CD44 and IL-13Rα2, further activating the AKT and ERK1/2 pathways, which enhance tumor growth and invasion. CHI3L1 also promotes invasion via MMP-9 and induces the secretion of CXCL8 and IL-6, driving inflammation and tumor progression

Possible Homo sapiens genes, matched automatically to the figure's text: CHI3L1, MMP9, CXCL8, IL13RA2, CD44, SMAD2, SMAD3
